Alpha-ribazole biosynthesis in Salmonella paratyphi C (strain RKS4594)

Class: Nucleoside biosynthesis

Sub-pathway: alpha-ribazole from 5,6-dimethylbenzimidazole
Step 1 of 2: Nicotinate-nucleotide--dimethylbenzimidazole phosphoribosyltransferase, gene cobT (SPC_1699), UniProt C0Q1R0, EC 2.4.2.21
  5,6-dimethylbenzimidazole + nicotinate beta-D-ribonucleotide = alpha-ribazole 5'-phosphate + nicotinate + H(+) [RHEA:11196]
  Evidence for the pathway: by sequence model
